# chemerin
Type: peptide

Targets:
1. chemerin receptor 1 [CMKLR1] (agonist, full agonist; pKd 8.3; human; PMID 18165312)
2. chemerin receptor 1 [CMKLR1] (agonist, full agonist; pEC50 8.0; human; PMID 25437209)
3. chemerin receptor 1 [CMKLR1] (agonist, full agonist; pEC50 7.6-8.5; human; PMID 18165312, 14530373, 14701797, 23396314)
4. chemerin receptor 2 [CMKLR2] (agonist, full agonist; pEC50 8.8-9.6; human; PMID 18165312, 23396314)
5. chemerin receptor 2 [CMKLR2] (agonist, full agonist; pKd 8.3; human; PMID 18165312)